oxfendazole
Homo sapiens, Comparative Toxicogenomics Database, MeSH C011030

Oxfendazole results in decreased activity of protein:
- ABCG2 (PMID 15703302)

Interactions in context:
- ABCG2 protein affects the transport of oxfendazole (PMID 15703302)
- oxfendazole inhibits the reaction [ABCG2 protein affects the transport of Mitoxantrone] (PMID 15703302)
- oxfendazole inhibits the reaction [pregna-4,17-diene-3,16-dione results in decreased activity of NR1H4 protein] (PMID 25257666)
